A scenario is the conversion of a defined substrate into a defined product. Each reaction list is pooled over the scenarios named above it and their alternative paths, so a single conversion may use only some of its reactions.

Scenario: Ethanolamine to AcetylCoA
  ATP + Acetate <=> ADP + Acetylphosphate (EC 2.7.2.1, 2.7.2.15)
  Phosphate + Acetyl-CoA <=> CoA + Acetylphosphate (EC 2.3.1.8)
  Aminoethanol => NH3 + Acetaldehyde (EC 4.3.1.7)
  NAD + CoA + Acetaldehyde <=> NADH + Acetyl-CoA + H+ (EC 1.2.1.10)

Name of this SEED subsystem: Ethanolamine utilization